# Chivosazole F
KEGG compound C15733

[Properties]
- Formula: C41H57NO8
- Exact mass: 691.4084
- Mol weight: 691.89
- Sequence: 0 Mak  1 Mak  2 Mtk  3 Mtd  4 Mad  5 Mad  6 Mak  7 Mak  8 Mtn 9 Ser  10 Mad  11 Mak  12 Mtd  13 Mtd  14 Mad  15 Mad  16 Man
- Type: PKNRP
- Organism: Polyangium cellulosum
- Gene: 0-3 chiB [UP:Q2N3T1]; 4-8 chiC [UP:Q2N3T0]; 9-10 chiD [UP:Q2N3S9]; 11-13 chiE [UP:Q2N3S8]; 14-16 chiF [UP:Q2N3S7]

[Cross-references]
- PubChem: 47205059
- ChEBI: 80062
- J-GLOBAL: J873.541G
